BRCA1-BARD1
Signalling relations curated in SPIKE. Organism: Homo sapiens.
Binding and recognition in the assembly of an active BRCA1/BARD1 ubiquitin-ligase complex. Proc Natl Acad Sci U S A. 2003 May 13;100(10):5646-51. Epub 2003 May 5

Complex with members: BRCA1, BARD1
Upstream: Gamma H2AX - MDC1 activates (+) BRCA1-BARD1 by physical interaction, acting on BARD1 [Lou 2003, PMID 12611903]
Upstream: PIAS1 activates (+) BRCA1-BARD1 by sumoylation, acting on BRCA1 [Morris 2009, PMID 20016594]